glucose-6-phosphate dehydrogenase (NAD+)
EC 1.1.1.388
Class: Oxidoreductases > Acting on the CH-OH group of donors > With NAD+ or NADP+ as acceptor
Systematic name: D-glucose-6-phosphate:NAD+ 1-oxidoreductase
Also called: Glc6PDH; azf (gene name); archaeal zwischenferment

Reaction:
- D-glucose 6-phosphate + NAD+ = 6-phospho-D-glucono-1,5-lactone + NADH + H+

Reactions in KEGG:
- D-Glucose 6-phosphate + NAD+ <=> D-Glucono-1,5-lactone 6-phosphate + NADH + H+ (R10520)
- beta-D-Glucose 6-phosphate + NAD+ <=> D-Glucono-1,5-lactone 6-phosphate + NADH + H+ (R10907)

Substrates:
- D-glucose 6-phosphate; NAD+

Products:
- 6-phospho-D-glucono-1,5-lactone; NADH; H+

Pathways:
- Pentose phosphate pathway (map00030)

Comment:
- The enzyme catalyses a step of the pentose phosphate pathway. The enzyme from the archaeon Haloferax volcanii is specific for NAD+. cf. EC 1.1.1.363, glucose-6-phosphate dehydrogenase [NAD(P)+] and EC 1.1.1.49, glucose-6-phosphate dehydrogenase (NADP+).

Orthologs:
- NAD+ dependent glucose-6-phosphate dehydrogenase (azf, K19243)

History:
- EC 1.1.1.388 created 2015

References:
- Pickl A and Schonheit P. The oxidative pentose phosphate pathway in the haloarchaeon Haloferax volcanii involves a novel type of glucose-6-phosphate dehydrogenase - The archaeal Zwischenferment. FEBS Lett 589:1105-11 (2015) PMID:25836736
